Organism: Homo sapiens

Regulation collected from pathway and interaction resources:
1. STK11 (Serine/threonine-protein kinase STK11) activates [this gene product] [BEL-Large-Corpus, PhosphoNetworks, PhosphoSite, REACH, SIGNOR, Sparser, Wang, dbPTM, iPTMnet, phosphoELM; PMID 14976552, 27251228, 18339622]
2. [this gene product] ([this gene product]) acts on [this gene product] [PhosphoSite, iPTMnet; PMID 16630837, 19958286]
3. Signalling regulators without a cited paper, each acts on [this gene product]: CAMKK1 [PhosphoSite, iPTMnet, phosphoELM]
4. Small molecules without a cited paper, each acts on [this gene product]: 123631 [CancerDrugsDB]
5. Phosphorylation at Thr189 by STK11 [BEL-Large-Corpus, KEA, PhosphoNetworks, PhosphoSite, REACH, SIGNOR, Sparser, dbPTM, phosphoELM; PMID 14976552, 27251228, 18339622]; CAMKK1 [PhosphoSite, phosphoELM]; [this gene product] [PhosphoSite, phosphoELM]
6. Phosphorylation at Ser193 by [this gene product] [PhosphoSite]
7. Phosphorylation at Thr205 by STK11 [KEA, PhosphoSite, phosphoELM; PMID 14976552]; CAMKK1 [PhosphoSite]; [this gene product] [PhosphoSite]
8. Phosphorylation at Ser209 by [this gene product] [PhosphoSite]

Intercellular roles and location: intracellular, receptor, transmembrane, transmembrane predicted

Target: BRSK1
Identifier: Q8TDC3
Protein name: Serine/threonine-protein kinase BRSK1